MNXR182703: phosphatidylserine synthase, yeast-specific, mitochondrial

Reaction: 100 CMP + ps_BS = cdpdag_BS + 100 L-serine
Not balanced or not checked.
Compounds:
- CMP (MNXM1103302; chebi:60377), C9H12N3O8P, charge -2, SMILES NC1=NC(=O)N([C@@H]2O[C@H](COP(=O)([O-])[O-])[C@@H](O)[C@H]2O)C=C1
- ps_BS (MNXM732667; seedM:cpd29687)
- cdpdag_BS (MNXM497057; seedM:cpd29685)
- L-serine (MNXM737787; chebi:33384), C3H7NO3, charge 0, SMILES [NH3+][C@@H](CO)C(=O)[O-]

The same reaction in each source database:
- ModelSEED rxn39089 (phosphatidylserine synthase, yeast-specific, mitochondrial; PSERSm_SC; phosphatidylserine synthase, yeast-specific): L-Serine + 0.01 cdpdag_BS = CMP + H+ + 0.01 ps_BS
